hsa-miR-7160-3p
Homo sapiens, miRTarBase

Content: experimentally tested microRNA to target interactions; genes are those of the organism named

Repressed targets with strong evidence (1):
- SIX1 (SIX homeobox 1): ELISA, qRT-PCR, Western blotting (site UGUAUUGCUGUCAUUGGGCCCUA); PMID 33686961

Weak evidence from HITS-CLIP, PMID 19536157 (3):
CACFD1, IMP4, LDLRAD4

Weak evidence from HITS-CLIP, PMID 23824327 (7):
MCM9 TXNDC16 SACK1F TMEM239 OLFML2A KIF1C APPL1

Weak evidence from HITS-CLIP, PMID 27418678 (2):
- CYP7B1 (cytochrome P450 family 7 subfamily B member 1)
- RPRD2 (regulation of nuclear pre-mRNA domain containing 2)

Weak evidence from HITS-CLIP, PMID 28735896 (1):
CYP46A1

Weak evidence from PAR-CLIP, PMID 20371350 (2):
SLC47A1, RNF44

Weak evidence from PAR-CLIP, PMID 21572407 (3):
BAZ2A, EMB, SFPQ

Weak evidence from PAR-CLIP, PMID 22012620 (1):
TOMM40L

Weak evidence from PAR-CLIP, PMID 22100165 (1):
- CASTOR2 (cytosolic arginine sensor for mTORC1 subunit 2)

Weak evidence from PAR-CLIP, PMID 23446348 (3):
LUZP1, CSDC2, KCTD12

Weak evidence from PAR-CLIP, PMID 23592263 (11):
FAAH, FN3KRP, GNG3, ISL2, IVNS1ABP, NETO2, SACK1H, SLC7A5, SP1, SYT2, ZFAND2B

Weak evidence from PAR-CLIP, PMID 23708386 (2):
- IGF2BP1 (insulin like growth factor 2 mRNA binding protein 1)
- ANKRD24 (ankyrin repeat domain 24)

Weak evidence from PAR-CLIP, PMID 24398324 (2):
ATG9A, KIF5B

Weak evidence from PAR-CLIP, PMID 26701625 (12):
- KHSRP (KH-type splicing regulatory protein)
- CAPNS1 (calpain small subunit 1)
- ZNF469 (zinc finger protein 469)
- NFIC (nuclear factor I C)
- TOB2 (transducer of ERBB2, 2)
- MARCKSL1 (MARCKS like 1)
- SETDB1 (SET domain bifurcated histone lysine methyltransferase 1)
- GANAB (glucosidase II alpha subunit)
- STX1A (syntaxin 1A)
- TOR2A (torsin family 2 member A)
- SLC16A3 (solute carrier family 16 member 3)
- FBRS (fibrosin)

Weak evidence from PAR-CLIP, PMID 27292025 (4):
- BACE2 (beta-secretase 2)
- MTRNR2L1 (MT-RNR2 like 1 (pseudogene))
- NFIX (nuclear factor I X)
- RNF39 (ring finger protein 39)
